Pathway figure: Chk2 and p53 Are Haploinsufficient with Dependent and Independent Functions to Eliminate Cells after Telomere Loss
Paper: Chk2 and p53 Are Haploinsufficient with Dependent and Independent Functions to Eliminate Cells after Telomere Loss. Rebeccah L. Kurzhals, et al. PLoS Genet. 2011 Jun;7(6):e1002103. PMC3107200, Figure 8
Possible Homo sapiens genes, matched automatically to the figure's text: ATR, ATM, GRP, SKI

Caption: Following recognition of the missing telomere, ATM and ATR phosphorylate checkpoint kinases Chk2 and Chk1. Caspase-dependent cell death is mediated by signaling through p53, or alternatively, via the aneuploidy-triggered pathway. A second p53-independent cell death pathway is mediated through Chk2. Portions of this model are based on identified DNA damage response pathways in Drosophila and the role of ATM in mammalian cells –, , , , , –.
